RBKS (Homo sapiens): relations recorded in HumanCyc
The pairs below are inferred automatically from reactions and complexes. Any citations are for those, not for the pair itself.

RBKS catalyses a step that precedes the step catalysed by PUS3; PUS7; TRUB1.
RBKS controls consumption of D-ribofuranose [PMID 17585908, 18560757].
RBKS controls production of D-ribofuranose 5-phosphate(2-) [PMID 17585908, 18560757].